Caption: Schematic illustration of three portals of inhaled ambient nanoparticles, including EMPs, into the CNS. (a) Two extracerebral neuronal pathways of confirmed nose-to-CNS translocation for inhaled nanosized particles. From deposits on the olfactory nasal mucosa, these particles are translocated across the cribriform plate to the olfactory bulb via anterograde transport from the olfactory cells embedded in the nasal mucosa. Subsequent axonal transport from the OB along the olfactory tract to the amygdala and then continues to the hypothalamic region and the olfactory cortex (Chen et al., 2023). The trigeminal pathway originates both in the nasal respiratory mucosa and the nasal olfactory mucosa and then distributes to the caudal part of the brain, including the cerebellum beyond the trigeminal ganglion. (b) In addition to the two neuronal pathways illustrated in (a), hypotheses have been proposed about additional entry routes to the CNS involving access of blood-borne nanosized particles that enter the blood compartment from deposits in the lower respiratory tract during air pollution episodes. The brain, through its micro-circulation, is very effectively protected by tight junctions between capillary endothelial cells (Engelhardt and Sorokin, 2009); however, with increasing age and under inflammatory conditions, brain endothelial tight junctions become increasingly leaky, so blood-borne nanosized particles, including EMPs, gain access to neurons in regions throughout the brain. Thus, depending on the degree of neurodegenerative diseases, the exogenous nano-EMPs observed in the caudal areas of the brain, indicated by the red colored arrows in (a), have an entry path into the neuronal compartment that cannot be identified
Paper: Nose-to-brain translocation of inhaled ultrafine elongated particles: facts and mysteries. U. M. Graham, et al. Front Toxicol. 2025 Nov 20;7(NA). PMC12675173, F1
Pathway figure: Three portals of inhaled ambient nanoparticles, including EMPs, into the CNS
